Pathway: protein lipoylation via exogenous pathway
Organism: Enterobacter sp. (strain 638)

Class: Protein modification

Sub-pathway: protein N(6)-(lipoyl)lysine from lipoate
Step 1 of 2: Lipoate-protein ligase A, gene lplA (Ent638_0545), UniProt A4W6A2, EC 6.3.1.20
  L-lysyl-[lipoyl-carrier protein] + (R)-lipoate + ATP = N(6)-[(R)-lipoyl]-L-lysyl-[lipoyl-carrier protein] + AMP + diphosphate + H(+) [RHEA:49288]
  Location: Cytoplasm
  Evidence for the pathway: by sequence model
Step 2 of 2: Lipoate-protein ligase A, gene lplA (Ent638_0545), UniProt A4W6A2, EC 6.3.1.20
  L-lysyl-[lipoyl-carrier protein] + (R)-lipoate + ATP = N(6)-[(R)-lipoyl]-L-lysyl-[lipoyl-carrier protein] + AMP + diphosphate + H(+) [RHEA:49288]
  Location: Cytoplasm
  Evidence for the pathway: by sequence model
